Release, Cytokine leads to Necrosis
Key event relationship 3751, AOP-Wiki
Upstream event: Release, Cytokine
Downstream event: Necrosis

Part of:
- Co-exposure to microplastics and cadmium leading to progression from NAFLD to liver tumorigenesis (AOP 638)